# (Gal)1 (Glc)1 (LFuc)1 (P)1
KEGG glycan G08640

Properties:
* Mass: 568.4
* Composition: (Gal)1 (Glc)1 (LFuc)1 (P)1

Cross-references:
* CCSD
* GlyTouCan: G47920WV
* JCGGDB: JCGG-STR026424
